Ectonucleotide pyrophosphatase/phosphodiesterase family member 1 (gene ENPP1, UniProt P22413, HMDBP00119, locus 6q22-q23); also called Alkaline phosphodiesterase I, E-NPP 1, Membrane component chromosome 6 surface marker 1, NPPase, Nucleotide pyrophosphatase, Phosphodiesterase I/nucleotide pyrophosphatase 1, Plasma-cell membrane glycoprotein PC-1

Organism: Homo sapiens
EC: 3.1.4.1, 3.6.1.9
Location: Membrane; Single-pass type II membrane protein; Single-pass type II membrane protein; Basolateral cell membrane
General function: Involved in catalytic activity
Specific function: Involved primarily in ATP hydrolysis at the plasma membrane. Plays a role in regulating pyrophosphate levels, and functions in bone mineralization and soft tissue calcification. In vitro, has a broad specificity, hydrolyzing other nucleoside 5' triphosphates such as GTP, CTP, TTP and UTP to their corresponding monophosphates with release of pyrophosphate and diadenosine polyphosphates, and also 3',5'-cAMP to AMP. May also be involved in the regulation of the availability of nucleotide sugars in the endoplasmic reticulum and Golgi, and the regulation of purinergic signaling. Appears to modulate insulin sensitivity.
Domains: Endonuclease_NS (PF01223), Phosphodiest (PF01663), Somatomedin_B (PF01033)

Reactions
A dinucleotide + Water = mononucleotides (experimental data)
Dinucleotide + Water = Mononucleotide (experimental data; R00056)
reaction R00103 (experimental data)
reaction R00160 (experimental data)
reaction R00287 (experimental data)
reaction R00507 (experimental data)
reaction R03004 (experimental data)
reaction R03036 (experimental data)

Pathways
Nicotinate and nicotinamide metabolism (map00760); Nicotinate and nicotinamide metabolism (map00760); Pantothenate and CoA Biosynthesis (SMP00027); Pantothenate and CoA biosynthesis (map00770); Purine metabolism (map00230); Riboflavin Metabolism (SMP00070); Riboflavin metabolism (map00740); Starch and sucrose metabolism (map00500)

Associated metabolites
Nicotinamide ribotide; NAD; Nicotinic acid mononucleotide; Nicotinic acid adenine dinucleotide; Pantetheine 4'-phosphate; Dephospho-CoA; FAD; Flavin mononucleotide; Uridine diphosphate glucose; Glucose 1-phosphate; alpha-D-Glucose; Cyclic AMP; Guanosine triphosphate; Adenosine monophosphate; Adenosine 3',5'-diphosphate; Uridine 5'-monophosphate; Phosphoadenosine phosphosulfate; Sulfate; NADH; Water; Ribavirin (PMID 17139284, 17016423); Amifostine (PMID 17139284, 17016423)

Gene Ontology
Biological process: nucleoside triphosphate catabolic process; cellular response to insulin stimulus; generation of precursor metabolites and energy; negative regulation of cell growth; 3'-phosphoadenosine 5'-phosphosulfate metabolic process; immune response; negative regulation of ossification; regulation of bone mineralization; biomineral tissue development; cellular phosphate ion homeostasis; inorganic diphosphate transport; bone remodeling; sequestering of triglyceride; negative regulation of fat cell differentiation; riboflavin metabolic process; negative regulation of protein autophosphorylation; negative regulation of insulin receptor signaling pathway; negative regulation of glucose import; negative regulation of glycogen biosynthetic process
Cellular component: extracellular space; integral to membrane; cell surface; basolateral plasma membrane
Function: cation binding; molecular transducer activity; nucleic acid binding; signal transducer activity; pattern binding; polysaccharide binding; receptor activity; transmembrane receptor activity; scavenger receptor activity; hydrolase activity; catalytic activity; binding; metal ion binding; ion binding
Molecular function: polysaccharide binding; phosphodiesterase I activity; scavenger receptor activity; ATP binding; nucleotide diphosphatase activity; NADH pyrophosphatase activity; insulin receptor binding; nucleoside-triphosphate diphosphatase activity; 3'-phosphoadenosine 5'-phosphosulfate binding; nucleic acid binding; protein homodimerization activity; metal ion binding
Process: immune system process; metabolic process; immune response

References
PMID 14574404, PMID 19159218, PMID 19349973, PMID 15489334, PMID 2211644, PMID 1315502, PMID 10480624, PMID 8001561, PMID 7737162, PMID 9344668, PMID 11598187, PMID 15072822, PMID 10453738, PMID 12881724, PMID 15940697, PMID 16186408